Organism: Homo sapiens
Category: Metabolite Pathway / Drug Action

## Compounds and other labels in the diagram
Hetacillin

Pathway: Hetacillin Drug Metabolism Action Pathway (SMP0143182, PW144850)